CHST6: pathway-derived functional interactions
Reactome functional interaction network. Organism: Homo sapiens.

- CHST6 acts on [catalysis] ACAN, FMOD, KERA, LUM, OGN, OMD, PRELP.